# The RIC3 Protein (RIC3) Family (TC 8.A.71)

Transporter Classification Database family. Class 8: Accessory Factors Involved in Transport; subclass 8.A: Auxiliary transport proteins.

The resistance to Inhibitors of Cholinesterase (RIC-3) has been shown to interfere with assembly and functional maturation of ligand-gated ion channels (LGICs). The RIC3 protein of humans is 369 aas with 2 TMSs. RIC3 promotes functional expression of homomeric alpha-7 and alpha-8 nicotinic acetylcholine receptors at the cell surface. It also promotes functional expression of homomeric serotoninergic 5-HT3 receptors and heteromeric acetylcholine receptors alpha-3/beta-2, alpha-3/beta-4, alpha-4/beta-2 and alpha-4/beta-4 (Halevi et al. 2003). The direct interaction of serotonin type 3A homopentamers (5-HT3A ) with RIC-3 requires the intracellular domain (ICD) of this pLGIC (Nishtala et al. 2016).